KAT5
Organism: Homo sapiens

Complexes listed under this subunit:
- KAT5 x7 [PDB; PDB:4qqg]
- RORA, KAT5 [KEGG-MEDICUS]
- HTATIP-UBE2N: UBE2N, KAT5 [SPIKE]
- NuA3: KAT7, YEATS4, KAT5 [Compleat; PMID 10817755]
- HINT1-TIP60 complex: HINT1, KAT5 [CORUM; PMID 16835243]
- APP-APBB1-KAT5 complex: APBB1, APP, KAT5 [CORUM; PMID 11441186]
- picNuA4: KAT7, EPC2, ING5, KAT5, EPC1, KAT8, ING4 [Compleat; PMID 12782659]
- picNuA4: KAT5, EPC1, ING3 [Compleat, ComplexPortal; PMID 14966270, 14755292]
- HT_SC_Cluster187: KAT7, BRD1, BRPF1, JADE1, JADE3, KAT5, JADE2, BRPF3 [Compleat]
- Piccolo NuA4 histone acetyltransferase complex: EPC2, KAT5, EPC1, ING3 [Compleat; PMID 14966270]
- NuA3 histone acetyltransferase complex: KAT7, YEATS4, BRD1, BRPF1, JADE1, JADE3, KAT5, MEAF6, JADE2, ING1, BRPF3 [Compleat; PMID 12077334]